MNXR174727: monosaccharide-transporting ATPase

Reaction: H(+) [side 1] + ADP [side 1] + L-rhodinose [side 1] + phosphate [side 1] = ATP [side 1] + L-rhodinose [side 2] + H2O [side 1]
Mass and charge balanced. Transport between compartments.
EC numbers: 3.6.3.17 (Transferred entry: 7.5.2.8)

The same reaction in each source database:
- ModelSEED rxn18405 (monosaccharide-transporting ATPase; 3.6.3.17-RXN.ce.metaexp.CPD-12959_CPD-12959; ATP phosphohydrolase (monosaccharide-importing)): H2O [inside] + ATP [inside] + 2,3,6-trideoxy-L-threo-hexose [outside] = ADP [inside] + Phosphate [inside] + H+ [inside] + 2,3,6-trideoxy-L-threo-hexose [inside]
